Class: G protein-coupled receptor

Ligands:
1. F7H (antagonist; pIC50 5.9; human; PMID 37669317)
2. Fz7-21 (antagonist, selective; pIC50 7.0; human; PMID 29632413)
3. SRI37892 (antagonist; human; This hit remains to be fully validated.; PMID 29207657)
4. vantictumab (antibody, antagonist; pIC50 9.0; human; PMID 22753465)

Target: FZD7
Family: Class Frizzled GPCRs
Genes: human FZD7; mouse Fzd7; rat Fzd7